[Wnt protein] O-palmitoleoyl-L-serine hydrolase
EC 3.1.1.98
Class: Hydrolases > Acting on ester bonds > Carboxylic-ester hydrolases
Systematic name: [Wnt]-O-(9Z)-hexadec-9-enoyl-L-serine acylhydrolase
Also called: Notum

[Reaction]
  [Wnt]-O-(9Z)-hexadec-9-enoyl-L-serine + H2O = [Wnt]-L-serine + (9Z)-hexadec-9-enoate

[Reactions in KEGG]
  [Wnt]-O-(9Z)-hexadec-9-enoyl-L-serine + H2O <=> [Wnt]-L-serine + (9Z)-Hexadecenoic acid (R11202)

[Substrates]
  [Wnt]-O-(9Z)-hexadec-9-enoyl-L-serine; H2O

[Products]
  [Wnt]-L-serine; (9Z)-hexadec-9-enoate

[Comment]
  The enzyme removes the palmitoleate modification that is introduced to specific L-serine residues in Wnt proteins by EC 2.3.1.250, [Wnt protein]-O-palmitoleoyl transferase.

[Orthologs]
  O-palmitoleoyl-L-serine hydrolase (NOTUM, K19882): human NOTUM; Arabidopsis AT2G46930, AT3G05910, AT3G09405, AT3G09410, AT3G62060, AT4G19420, AT5G23870, AT5G26670

[History]
  EC 3.1.1.98 created 2015

[References]
  Kakugawa S et al. Notum deacylates Wnt proteins to suppress signalling activity. Nature 519:187-92 (2015) PMID:25731175
